EC 6.3.2.23: homoglutathione synthase (BRENDA)
Synonyms: beta-alanine specific hGSH synthetase, hGS, hGSH synthetase, hGSH-synthetase, hGSHS, homoglutathione synthetase, synthetase, homoglutathione
MetaCyc pathways: homoglutathione biosynthesis

Macnicol, P.K. Homoglutathione and glutathione synthetases of legume seedlings: partial purification and substrate specificity (1987), Plant Sci., 53, 229-235.
Organisms: Vigna radiata var. radiata
Natural substrates and products: ATP + gamma-L-glutamyl-L-cysteine + beta-alanine -> ADP + phosphate + gamma-L-glutamyl-L-cysteinyl-beta-alanine (product: i.e. homoglutathione)
Substrates and products: ATP + gamma-glutamylcysteine + gamma-aminobutyrate -> ADP + phosphate + gamma-glutamylcysteinyl-4-aminobutyrate; ATP + gamma-glutamylcysteine + glycine -> ADP + phosphate + gamma-glutamylcysteinylglycine
Metals and ions: Mg2+ (requirement); Mg2+ (2-3 mM optimal)
Inhibitors (-): adenosine 5'-phosphosulfate (5 mM: 10-30% inhibition); ADP (5 mM: 70% inhibition); AMP (5 mM: 10-30% inhibition); cysteine (5 mM: 15% inhibition); glutathione (5 mM: 15% inhibition); methionine, homocysteine, S-adenosyl-methionine, serine, all 5 mM, are no inhibitors
KM: 0.33 mM for beta-Alanine; 0.45 mM for ATP; 0.75 mM for gamma-glutamylcysteine; 7.5 mM for glycine; 8.3 mM for gamma-aminobutyrate
Specific activity: 0.042 µmol/min/mg (gamma-glutamylcysteine + beta-alanine)
Source tissue: aerial part
Molecular weight: 85000 Da (gel filtration)
pH optimum: 8.4
pH range: 7-10 (50% of maximal activity at pH 7 and pH 10)
Temperature optimum: 25 °C (assay at)
Thermal stability: 40 °C (20 h, 50 mM potassium phosphate buffer, pH 7.5: 15% remaining activity. 20 h, buffer plus 10% (v/v) glycerol: 30% remaining activity. 20 h, buffer with glycerol plus 1 mM dithiothreitol: 50% remaining activity. 20 h, buffer with glycerol and dithiothreitol plus 10 mg/ml bovine serum albumin: 85% remaining activity)
Storage: -20°C, more than 1 mg enzyme/ml in potassium phosphate buffer, 30-50% glycerol, 1 mM dithiothreitol, stable for at least 4 months
Purification: partial

Klapheck, S.; Zopes, H.; Levels, H.G.; Bergmann, L. Properties and localization of the homoglutathione synthetase from Phaseolus coccineus leaves (1988), Physiol. Plant., 74, 733-739.
Organisms: Phaseolus coccineus
Natural substrates and products: ATP + gamma-L-glutamyl-L-cysteine + beta-alanine -> ADP + phosphate + gamma-L-glutamyl-L-cysteinyl-beta-alanine
Substrates and products: ATP + gamma-glutamylcysteine + glycine -> ADP + phosphate + gamma-glutamylcysteinylglycine
Metals and ions: K+ (stimulation); Mg2+ (requirement)
KM: 0.073 mM for gamma-glutamylcysteine; 1.34 mM for beta-Alanine; 98 mM for glycine
Localisation: chloroplast (17% of enzyme activity in the leaf cells)
Source tissue: primary leaf
pH optimum: 8-9 (broad)
Purification: partial

Iturbe-Ormaetxe, I.; Heras, B.; Matamoros, M.A.; Ramos, J.; Moran, J.F.; Becana, M. Cloning and functional characterization of a homoglutathione synthetase from pea nodules (2002), Physiol. Plant., 115, 69-73.
Organisms: Pisum sativum
Substrates and products: ATP + gamma-glutamylcysteine + glycine -> ADP + phosphate + gamma-glutamylcysteinylglycine (product: i.e. glutathione); ATP + gamma-L-glutamyl-L-cysteine + beta-alanine -> ADP + phosphate + gamma-L-glutamyl-L-cysteinyl-beta-alanine
KM: 1.9 mM for beta-Alanine; 104 mM for glycine
Specific activity: 3.4 µmol/min/mg
Localisation: cytosol

Matamoros, M.A.; Moran, J.F.; Iturbe-Ormaetxe, I.; Rubio, M.C.; Becana, M. Glutathione and homoglutathione synthesis in legume root nodules (1999), Plant Physiol., 121, 879-888.
Organisms: Glycine max, Medicago sativa, no activity in Lupinus luteus, no activity in Vicia faba, no activity in Vigna radiata, Phaseolus vulgaris, Vigna radiata
Substrates and products: ATP + gamma-L-glutamyl-L-cysteine + beta-alanine -> ADP + phosphate + gamma-L-glutamyl-L-cysteinyl-beta-alanine [Phaseolus vulgaris, Glycine max, Medicago sativa, Vigna radiata]
Source tissue: root (root nodules) [Phaseolus vulgaris, Glycine max, Medicago sativa, Vigna radiata]; root (predominantly in the cortex) [Phaseolus vulgaris, Glycine max, Medicago sativa, Vigna radiata]

Frendo, P.; Jimenez, M.J.; Mathieu, C.; Duret, L.; Gallesi, D.; Van de Sype, G.; Herouart, D.; Puppo, A. A Medicago truncatula homoglutathione synthetase is derived from glutathione synthetase by gene duplication (2001), Plant Physiol., 126, 1706-1715.
Organisms: Medicago truncatula
Protein: gshs2 (Q9XEB8)
Substrates and products: ATP + gamma-glutamylcysteine + glycine -> ADP + phosphate + gamma-glutamylcysteinylglycine; ATP + gamma-L-glutamyl-L-cysteine + beta-alanine -> ADP + phosphate + gamma-L-glutamyl-L-cysteinyl-beta-alanine
Variants: L534A (increased production of glutathione and reduced formation of homglutathione); L534A/P535A (as compared with L534A mutant, even further increased production of glutathione and further reduced formation of homglutathione)
Cloning: expression in Escherichia coli

Frendo, P.; Gallesi, D.; Turnbull, R.; Van de Sype, G.; Herouart, D.; Puppo, A. Localization of glutathione and homoglutathione in Medicago truncatula is correlated to a differential expression of genes involved in their synthesis (1999), Plant J., 17, 215-219.
Organisms: Medicago truncatula
Protein: gshs2 (Q9XEB8)
Substrates and products: ATP + gamma-L-glutamyl-L-cysteine + beta-alanine -> ADP + phosphate + gamma-L-glutamyl-L-cysteinyl-beta-alanine
Source tissue: no activity in leaf; root

Moran, J.F.; Iturbe-Ormaetxe, I.; Matamoros, M.A.; Rubio, M.C.; Clemente, M.R.; Brewin, N.J.; Becana, M. Glutathione and homoglutathione synthetases of legume nodules. Cloning, expression, and subcellular localization (2000), Plant Physiol., 124, 1381-1392.
Organisms: Phaseolus vulgaris, Pisum sativum
Protein: hgshs (Q9FV26) [Phaseolus vulgaris]; hgshs (Q9FV27) [Pisum sativum]
Substrates and products: ATP + gamma-L-glutamyl-L-cysteine + beta-alanine -> ADP + phosphate + gamma-L-glutamyl-L-cysteinyl-beta-alanine [Pisum sativum, Phaseolus vulgaris]
Localisation: cytosol [Pisum sativum, Phaseolus vulgaris]
Source tissue: root (root nodules) [Pisum sativum, Phaseolus vulgaris]

Frendo, P.; Harrison, J.; Norman, C.; Hernandez Jimenez, M.J.; Van de Sype, G.; Gilabert, A.; Puppo, A. Glutathione and homoglutathione play a critical role in the nodulation process of Medicago truncatula (2005), Mol. Plant Microbe Interact., 18, 254-259.
Organisms: Medicago truncatula
Natural substrates and products: ATP + gamma-L-glutamyl-L-cysteine + beta-alanine -> ADP + phosphate + gamma-L-glutamyl-L-cysteinyl-beta-alanine (deficiency on GSH and hGSH synthesis inhibits the formation of the root nodule)
Source tissue: root
Names used: hGSH synthetase

Sugiyama, A.; Sekiya, J. Homoglutathione confers tolerance to acifluorfen in transgenic tobacco plants expressing soybean homoglutathione synthetase (2005), Plant Cell Physiol., 46, 1428-1432.
Organisms: Glycine max
Protein: expressed in transgenic tobacco plants
Natural substrates and products: ATP + gamma-L-glutamyl-L-cysteine + beta-alanine -> ADP + phosphate + gamma-L-glutamyl-L-cysteinyl-beta-alanine (transgenic tobacco plants expressing homoglutathione synthase in the cytosol exhibit tolerance to acifluorfen but not to fomesafen, those expressing the enzyme in chloroplasts exhibit no enhanced tolerance to acifluorfen or fomesafen)
Localisation: cytosol (of transgenic robacco)
Names used: hGSHS

Naya, L.; Ladrera, R.; Ramos, J.; Gonzalez, E.M.; Arrese-Igor, C.; Minchin, F.R.; Becana, M. The response of carbon metabolism and antioxidant defenses of alfalfa nodules to drought stress and to the subsequent recovery of plants (2007), Plant Physiol., 144, 1104-1114.
Organisms: Medicago sativa
Natural substrates and products: exposition of plants to drought results in down-regulation of homoglutathione synthetase

Innocenti, G.; Pucciariello, C.; Le Gleuher, M.; Hopkins, J.; de Stefano, M.; Delledonne, M.; Puppo, A.; Baudouin, E.; Frendo, P. Glutathione synthesis is regulated by nitric oxide in Medicago truncatula roots (2007), Planta, 225, 1597-1602.
Organisms: Medicago truncatula
Protein: ecotype Jemalong
Source tissue: root (hgshs expression is not upregulated after after treatment with the NO-donors sodium nitroprusside and nitrosoglutathione)
Names used: hGSHS

Loscos, J.; Matamoros, M.A.; Becana, M. Ascorbate and homoglutathione metabolism in common bean nodules under stress conditions and during natural senescence (2008), Plant Physiol., 146, 1282-1292.
Organisms: Phaseolus vulgaris
Natural substrates and products: ATP + gamma-L-glutamyl-L-cysteine + beta-alanine -> ADP + phosphate + gamma-L-glutamyl-L-cysteinyl-beta-alanine; regulation of ascorbate and homoglutathione biosynthesis in common bean nodules under stress conditions and during aging, the homoglutathione synthetase expression and activity is not affected by stress. During senescence in the first stage ascorbate decreases by 60%, while homoglutathione and antioxidant activities remain fairly constant,whereas in the second stage ascorbate and homoglutathione, their redox states, and their associated enzyme activities significantly decrease, overview
Cofactors: ATP
Metals and ions: Mg2+
Inhibitors (-): the enzyme is not affected by jasmonate, Cd2+ and H2O2, overview
Source tissue: root nodule
Names used: homoglutathione synthetase

Cruz de Carvalho, M.H.; Brunet, J.; Bazin, J.; Kranner, I.; d Arcy-Lameta, A.; Zuily-Fodil, Y.; Contour-Ansel, D. Homoglutathione synthetase and glutathione synthetase in drought-stressed cowpea leaves: expression patterns and accumulation of low-molecular-weight thiols (2010), J. Plant Physiol., 167, 480-487.
Organisms: Vigna unguiculata
Protein: C9VXR2
Expression: up-regulated (increased expression in response to progressive drought stress)
Source tissue: leaf
Cloning: expression in Escherichia coli
Names used: homoglutathione synthetase

Galant, A.; Arkus, K.A.; Zubieta, C.; Cahoon, R.E.; Jez, J.M. Structural basis for evolution of product diversity in soybean glutathione biosynthesis (2009), Plant Cell, 21, 3450-3458.
Organisms: Glycine max
Substrates and products: ATP + gamma-L-glutamyl-L-cysteine + beta-alanine -> ? (assay at pH 7.5, 25°C); ATP + gamma-L-glutamyl-L-cysteine + glycine -> ? (assay at pH 7.5, 25°C)
KM: glycine, value above 100 mM, wild-type enzyme; 0.023 mM for ATP; 0.044 mM for gamma-L-glutamyl-L-cysteine; 2.2 mM for glycine (mutant L487A/P488A); 3.39 mM for beta-Alanine (wild-type enzyme); 3.8 mM for beta-Alanine (mutant L487A); 5.1 mM for glycine (mutant P488A); 6.5 mM for glycine (mutant L487A); 8 mM for beta-Alanine (mutant P488A); 24.8 mM for beta-Alanine (mutant L487A/P488A)
kcat/KM: 0.001 mM-1 s-1 for glycine (wild-type enzyme); 0.046 mM-1 s-1 for glycine (mutant L487A); 0.077 mM-1 s-1 for beta-Alanine (mutant L487A/P488A); 0.211 mM-1 s-1 for beta-Alanine (mutant L487A); 0.274 mM-1 s-1 for glycine (mutant P488A); 0.313 mM-1 s-1 for beta-Alanine (mutant P488A); 0.708 mM-1 s-1 for beta-Alanine (wild-type enzyme); 0.95 mM-1 s-1 for glycine (mutant L487A/P488A); 56.82 mM-1 s-1 for gamma-L-glutamyl-L-cysteine; 73.91 mM-1 s-1 for ATP
Variants: L487A (improved catalytic efficiency using glcyine); L487A/P488A (conversion of substrate preference from beta-alanine to glycine); P488A (improved catalytic efficiency using glcyine)
Subunits: monomer
Molecular weight: 50000 Da (SDS-PAGE)
Crystal structure: vapor diffusion method
Cloning: expression in Escherichia coli BL21
Purification: mixed benzamidine-sepharose/Ni2+-NTA column, Superdex-200 FPLC column
Names used: hGS; homoglutathione synthetase

Clemente, M.R.; Bustos-Sanmamed, P.; Loscos, J.; James, E.K.; Perez-Rontome, C.; Navascues, J.; Gay, M.; Becana, M. Thiol synthetases of legumes: immunogold localization and differential gene regulation by phytohormones (2012), J. Exp. Bot., 63, 3923-3934.
Organisms: Lotus japonicus, Medicago sativa, Phaseolus vulgaris
Protein: ecotype MG-20, in nodulated plants x Mesorhizobium loti R7A [Lotus japonicus]; cv. Aragon x Sinorhizobium meliloti 102F78 [Medicago sativa]; cv. Contender x Rhizobium leguminosarum cv. phaseoli 3622 [Phaseolus vulgaris]
Natural substrates and products: ATP + gamma-L-glutamyl-L-cysteine + beta-alanine -> ADP + phosphate + gamma-L-glutamyl-L-cysteinyl-beta-alanine (product: i.e. homo-glutathione) [Phaseolus vulgaris, Medicago sativa, Lotus japonicus]
Cofactors: ATP [Phaseolus vulgaris, Medicago sativa, Lotus japonicus]
Metals and ions: Mg2+ (required) [Phaseolus vulgaris, Medicago sativa, Lotus japonicus]
Activators (+): auxin (activates enzyme activity) [Phaseolus vulgaris, Medicago sativa, Lotus japonicus]; no activation by cyctokinins and polyamines [Phaseolus vulgaris, Medicago sativa, Lotus japonicus]
Function: metabolism (the response profile of GSH and hGSH in nonnodulated and nodulated plants to treatment with various hormones indicate that thiol homeostasis is independent of the nitrogen source of the plants) [Lotus japonicus]; physiological function (differential regulation of mRNA levels, enzyme activity, and thiol contents by hormones, overview. Glutathione and homoglutathione play distinct roles in plant development and stress response) [Lotus japonicus]
Expression: down-regulated (abscisic acid downregulates the enzyme in nonnodulated plants, salicylic acid downregulates the enzyme slightly in nodulated plants, jasmonic acid, and auxin downregulate the enzyme in roots, cytokinins and polyamines reduce the enzyme slightly in nodulated plants) [Lotus japonicus]; up-regulated (abscisic acid upregulates the enzyme slightly in nodulated plants, salicylic acid upregulates the enzyme slightly in nonnodulated plants, indole-3-acetic acid induces the enzyme slightly in nodulated plants) [Lotus japonicus]
Localisation: chloroplast [Phaseolus vulgaris, Medicago sativa, Lotus japonicus]; cytosol [Phaseolus vulgaris, Medicago sativa, Lotus japonicus]; immunolocalization studies of thiol synthetases in leaves, roots, and nodules, overview [Medicago sativa, Lotus japonicus]; plastid [Phaseolus vulgaris, Medicago sativa, Lotus japonicus]; starch grain (of leaf chloroplasts and root plastids) [Medicago sativa]
Source tissue: leaf [Lotus japonicus]; leaf (mainly in starch grains within chloroplasts) [Medicago sativa]; immunolocalization studies of thiol synthetases in leaves, roots, and nodules, overview [Phaseolus vulgaris]; root (nodulated plants) [Phaseolus vulgaris]; root (nodulated plants, mainly in starch grains within plastids) [Medicago sativa]; root (nonnodulated and nodulated plants) [Lotus japonicus]
Subunits: x * 50000, about, recombinant tagged enzyme, SDS-PAGE [Phaseolus vulgaris, Medicago sativa, Lotus japonicus]
Molecular weight: 50000 Da (x * 50000, about, recombinant tagged enzyme, SDS-PAGE) [Phaseolus vulgaris, Medicago sativa, Lotus japonicus]
pH optimum: 8.5 (assay at) [Phaseolus vulgaris, Medicago sativa, Lotus japonicus]
Temperature optimum: 30 °C (assay at) [Phaseolus vulgaris, Medicago sativa, Lotus japonicus]
Cloning: recombinant expression of N-terminally maltose binding protein- and His-tagged enzyme in Escherichia coli strain BL21(DE3), subcloning in Escherichia coli strain DH5alpha [Phaseolus vulgaris, Medicago sativa, Lotus japonicus]
Purification: recombinant N-terminally maltose binding protein- and His-tagged enzyme from Escherichia coli strain BL21(DE3) by nickel affinity and immuno affinity chromatography [Phaseolus vulgaris, Medicago sativa, Lotus japonicus]
Names used: hGSHS [Phaseolus vulgaris, Medicago sativa, Lotus japonicus]; homoglutathione synthetase [Phaseolus vulgaris, Medicago sativa, Lotus japonicus]

Dworeck, T.; Zimmermann, M. Site directed mutagenesis of Schizosaccharomyces pombe glutathione synthetase produces an enzyme with homoglutathione synthetase activity (2012), PLoS ONE, 7, e46580.
Organisms: Medicago truncatula
Natural substrates and products: ATP + gamma-L-glutamyl-L-cysteine + beta-alanine -> ADP + phosphate + gamma-L-glutamyl-L-cysteinyl-beta-alanine; ATP + gamma-L-glutamyl-L-cysteine + L-serine -> ADP + phosphate + gamma-L-glutamyl-L-cysteinyl-L-serine; hGSH synthetase found in plants is much more specific for beta-Ala, although it also accepts Gly as a substrate
Substrates and products: ATP + gamma-L-glutamyl-L-cysteine + beta-alanine -> ADP + phosphate + gamma-L-glutamyl-L-cysteinyl-beta-alanine (product: i.e. homo-glutathione); ATP + gamma-L-glutamyl-L-cysteine + L-serine -> ADP + phosphate + gamma-L-glutamyl-L-cysteinyl-L-serine (product: i.e. hydroxymethyl-glutathione)
Cofactors: ATP
Function: evolution (homoglutathione synthetase has evolved from glutathione synthetase, EC 6.3.2.3, by a single gene duplication event)
Variants: L534A/P535A (site-directed mutagenesis, the mutant shows properties similar to GSH synthetase, EC 6.3.2.3. A534 and A535 are conserved in glutathione synthetase)
Names used: hGSH synthetase; hGSH-synthetase; homoglutathione synthetase